Possible Homo sapiens genes, matched automatically to the figure's text: AKT1, IRF9, STAT1, STAT2, EMSY, ISG15, IFITM1
Possible Mus musculus genes, matched automatically to the figure's text: Akt1, Irf9, Stat1, Stat2, Emsy, Isg15, Ifitm1

Caption: Regulation of ISGs by Akt1 and EMSY. IFNs are known to induce ISG expression through the JAK/STAT pathway. Here, we show that full induction of a subset of ISGs requires the activation of an additional pathway that depends on EMSY and Akt1. EMSY is a constitutive repressor of ISGs. Akt1 is activated by IFN and phosphorylates EMSY at Ser209, relieving ISG transcriptional repression. ISGs control diverse cellular processes, including immunoregulation, viral replication, and oncogenesis.
Paper: The protein kinase Akt1 regulates the interferon response through phosphorylation of the transcriptional repressor EMSY. Scott A. Ezell, et al. Proc Natl Acad Sci U S A. 2012 Mar 6;109(10):E613-E621. PMC3309773, F1
Pathway figure: Regulation of ISGs by Akt1 and EMSY
